A KEGG ortholog group

This ortholog is spo0E family aspartyl-phosphate phosphatase.
KEGG ortholog K28810
Symbol: ynzD, yisI

Genes in model organisms
* Bacillus subtilis subsp. subtilis 168: yisI, ynzD
